MNXR147123: Dol-P-P phosphohydrolase

Reaction: H(+) (MNXM1) + C80 dolichol phosphate (MNXM731232) + phosphate (MNXM9) = C80 dolichol diphosphate (MNXM726933) + H2O (WATER)
Mass and charge balanced.
EC numbers: 3.6.1.43 (dolichyldiphosphatase)

The same reaction in each source database:
- MetaCyc DOLICHYLDIPHOSPHATASE-RXN: a dolichyl diphosphate + H2O = a dolichyl phosphate + H+ + phosphate
- ModelSEED rxn19640 (Dol-P-P phosphohydrolase; DOLICHYLDIPHOSPHATASE-RXN.c; dolichol diphosphatase; dolichyl diphosphate phosphohydrolase; dolichyl pyrophosphatase; dolichyl pyrophosphate phosphatase; dolichyl-diphosphate phosphohydrolase; dolichyldiphosphatase): H2O + Dolichyl diphosphate = Phosphate + 2 H+ + DOLICHOLP
- ModelSEED rxn38090 (DOLICHYLDIPHOSPHATASE-RXN.e; Dol-P-P phosphohydrolase; dolichol diphosphatase; dolichyl diphosphate phosphohydrolase; dolichyl pyrophosphatase; dolichyl pyrophosphate phosphatase; dolichyl-diphosphate phosphohydrolase; dolichyldiphosphatase): H2O + Dolichyl diphosphate = Phosphate + 2 H+ + DOLICHOLP
